One lipid class (a kind of N-(fatty acyl)-L-alpha-amino acid), from SwissLipids.
SMILES: C(*)(=O)N[C@H](C([O-])=O)CCC(=O)N

Together, these records describe N-fatty acyl-L-glutamine.